MNXR186482: laurate 7-monooxygenase

Reaction: 7-hydroxydodecanoate + Flavin + H2O = dodecanoate + Reduced flavin + O2
Not balanced or not checked.
Compounds:
- 7-hydroxydodecanoate (MNXM28700; chebi:84921), C12H23O3, charge -1, SMILES CCCCCC(O)CCCCCC(=O)[O-]
- Flavin (MNXM729101; seedM:cpd11630), C12H9N4O2*, charge 0, SMILES [*]N1C2=CC(C)=C(C)C=C2N=C2C(=O)NC(=O)N=C21
- H2O (WATER; mnx:WATER), H2O, charge 0, SMILES [H]O[H]
- dodecanoate (MNXM402; chebi:18262), C12H23O2, charge -1, SMILES CCCCCCCCCCCC(=O)[O-]
- Reduced flavin (MNXM728242; seedM:cpd21035), C12H11N4O2*, charge 0, SMILES [*]N1C2=CC(C)=C(C)C=C2NC2C(=O)NC(=O)N=C21
- O2 (MNXM735438; chebi:15379), O2, charge 0, SMILES O=O
EC numbers: 1.14.14.130 (laurate 7-monooxygenase)

The same reaction in each source database:
- ModelSEED rxn45752: O2 + ddca + Reduced flavin = H2O + H+ + Flavin + 7-hydroxydodecanoate
